Data on one enzyme class from the literature (BRENDA) (part 3 of 7)
Reaction: ATP + H2O + Ca2+[side 1] = ADP + phosphate + Ca2+[side 2]

Di Leva, F.; Domi, T.; Fedrizzi, L.; Lim, D.; Carafoli, E. The plasma membrane Ca2+ ATPase of animal cells: structure, function and regulation (2008), Arch. Biochem. Biophys., 476, 65-74.
Organisms: Homo sapiens, Mus musculus
Natural substrates and products: PMCA2 also has an important role in the regulation of Ca2+ concentration in the milk [Homo sapiens, Mus musculus]
Substrates and products: ATP + H2O + Ca2+/cis -> ADP + phosphate + Ca2+/trans (the PMCA pump uses a molecule of ATP to transport one molecule of Ca2+ from the cytosol to the external environment) [Homo sapiens, Mus musculus]
Metals and ions: Ca2+ (dependent on, at very low Ca2+ concentrations the PMCA is nearly inactive, unstimulated PMCA pumps have poor affinity for Ca2+) [Homo sapiens, Mus musculus]
Activators (+): Calmodulin (activated by calmodulin) [Homo sapiens, Mus musculus]; calpain (cleavage of PMCA by calpain activates it irreversibly) [Homo sapiens, Mus musculus]; phosphatidylinositol bisphosphate (the most active in stimulating PMCA activity) [Homo sapiens, Mus musculus]
Inhibitors (-): La3+ [Homo sapiens, Mus musculus]; orthovanadate [Homo sapiens, Mus musculus]
Localisation: plasma membrane [Homo sapiens, Mus musculus]
Source tissue: brain [Homo sapiens]; brain (PMCA1 is ubiquitous, but is expressed most abundantly in brain, lung and intestine) [Homo sapiens]; brain (PMCA1 is ubiquitous, but is expressed most abundantly in brain, lung and intestine. The PMCA3 and PMCA4 pumps are expressed in brain, the PMCA2 pump is a brain isoform.) [Mus musculus]; brain (the PMCA2 pump is a brain isoform) [Homo sapiens]; brain (the PMCA3 pump is expressed in brain) [Homo sapiens]; cerebellar Purkinje cell (PMCA2 is highly expressed in cerebellar Purkinje cells) [Mus musculus, Homo sapiens]; erythrocyte [Homo sapiens]; erythrocyte (the PMCA4 pump is expressed in erythrocyte) [Mus musculus]; heart [Homo sapiens]; heart (PMCA2 is expressed at a lower level in the heart) [Homo sapiens]; heart (the PMCA4 pump is expressed in heart, PMCA2 is expressed at a lower level in the heart) [Mus musculus]; inner ear (PMCA2 is highly expressed in the hair cells of the inner ear) [Mus musculus, Homo sapiens]; intestine [Homo sapiens]; intestine (PMCA1 is ubiquitous, but is expressed most abundantly in brain, lung and intestine) [Homo sapiens]; intestine (PMCA1 is ubiquitous, but is expressed most abundantly in brain, lung and intestine. The PMCA4 pump is expressed in intestine.) [Mus musculus]; kidney [Homo sapiens]; kidney (the PMCA4 pump is expressed in kidney) [Mus musculus]; lung (PMCA1 is ubiquitous, but is expressed most abundantly in brain, lung and intestine) [Mus musculus, Homo sapiens]; mammary gland (the brain isoform PMCA2 pump is also expressed in the lactating mammary glands) [Mus musculus, Homo sapiens]; skeletal muscle (the PMCA3 and PMCA4 pumps are expressed in skeletal muscles) [Homo sapiens, Mus musculus]; skeletal muscle (the PMCA3 pump is expressed in skeletal muscles) [Homo sapiens]; smooth muscle (PMCA4 is the most abundant isoform in smooth muscles) [Homo sapiens, Mus musculus]; spermatozoon [Homo sapiens]; spermatozoon (the PMCA4 pump is expressed in spermatozoa) [Mus musculus]; stomach [Homo sapiens]; stomach (the PMCA4 pump is expressed in stomach) [Mus musculus]; testis (PMCA4 is expressed at particularly high levels in the testis (more than 90% of PMCA protein expressed there is isoform 4)) [Homo sapiens, Mus musculus]
Post-translational modification: phosphoprotein (PMCA can be phosphorylated both at serine/threonine and at tyrosine residues, the phosphorylation increases both the Vmax and the Ca2+ affinity of the pump) [Homo sapiens, Mus musculus]

Zafar, S.; Hussain, A.; Liu, Y.; Lewis, D.; Inesi, G. Specificity of ligand binding to transport sites: Ca2+ binding to the Ca2+ transport ATPase and its dependence on H+ and Mg2+ (2008), Arch. Biochem. Biophys., 476, 87-94.
Organisms: Oryctolagus cuniculus
Substrates and products: ATP + H2O + Ca2+/cis -> ADP + phosphate + Ca2+/trans
Metals and ions: Ca2+ (SERCA binds two Ca2+ per mole); Mg2+ (1 mM Mg2+ (a concentration equivalent to that of ATP) is an absolute requirement for ATPase activity)
Inhibitors (-): Mg2+ (Mg2+ at high concentration (10 mM) and high pH inhibits the ATPase by binding to low affinity sites made available by the high pH in the medium)
Localisation: sarcoplasmic reticulum
Source tissue: skeletal muscle

Coca, R.; Soler, F.; Fernandez-Belda, F. Characterization of the palytoxin effect on Ca2+-ATPase from sarcoplasmic reticulum (SERCA) (2008), Arch. Biochem. Biophys., 478, 36-42.
Organisms: Oryctolagus cuniculus
Substrates and products: ATP + H2O + Ca2+/cis -> ADP + phosphate + Ca2+/trans
Metals and ions: Ca2+ (dependent on)
Inhibitors (-): palytoxin (the inhibition process exhibits the following characteristics: the degree of inhibition is dependent on membrane protein concentration, no protection is observed when the ATP concentration is raised, dependence on Ca2+ concentration with a decreased maximum catalytic rate, and it occurrs in the absence of Ca2+ ionophoric activity)
IC50: 0.0004 mM for palytoxin (in 20 mM MOPS, pH 7.0, 80 mM KC1, 5 mM MgCl2, 0.5 mM EGTA, 0.55 mM CaC12, at 25°C)
Localisation: sarcoplasmic reticulum membrane
Source tissue: skeletal muscle

Johnson, N.A.; Liu, F.; Weeks, P.D.; Hentzen, A.E.; Kruse, H.P.; Parker, J.J.; Laursen, M.; Nissen, P.; Costa, C.J.; Gatto, C. A tomato ER-type Ca2+-ATPase, LCA1, has a low thapsigargin-sensitivity and can transport manganese (2009), Arch. Biochem. Biophys., 481, 157-168.
Organisms: Solanum lycopersicum
Substrates and products: ATP + H2O + Ca2+/cis -> ADP + phosphate + Ca2+/trans
Metals and ions: Ca2+ (dependent on); Mn2+ (LCA1 may also act as a Mn2+ pump, consistent with a possible role in secretory pathway divalent cation homeostasis)
Inhibitors (-): cyclopiazonic acid (highly sensitive to the specific inhibitor cyclopiazonic acid); eosin (potent inhibitor); thapsigargin (only mildly sensitive to the ER-type pump inhibitor thapsigargin); vanadate (potent inhibitor)
IC50: 0.00016 mM for cyclopiazonic acid (in 1 mM EGTA, 130 mM NaCl, 3 mM MgCl2, at 37°C); 0.000635 mM for thapsigargin (recombinant enzyme expressed in Saccharomyces cerevisiae strain HI227, in 1 mM EGTA, 130 mM NaCl, 3 mM MgCl2, at 37°C); 0.00095 mM for thapsigargin (recombinant enzyme expressed in Saccharomyces cerevisiae strain K616, in 1 mM EGTA, 130 mM NaCl, 3 mM MgCl2, at 37°C); 0.0036 mM for eosin (in 1 mM EGTA, 130 mM NaCl, 3 mM MgCl2, at 37°C); 0.0057 mM for vanadate (in 1 mM EGTA, 130 mM NaCl, 3 mM MgCl2, at 37°C)
Variants: D366A (catalytically inactive)
Storage: -80°C, the activity of LCA1 prepared from yeast cells stored at -80°C is dramatically reduced when compared to LCA1 prepared from freshly harvested cells
Cloning: expressed in a Saccharomyces cerevisiae triple mutant defective in both a Golgi and vacuolar Ca2+ pump, strain K616 and strain HI227

Faddy, H.M.; Smart, C.E.; Xu, R.; Lee, G.Y.; Kenny, P.A.; Feng, M.; Rao, R.; Brown, M.A.; Bissell, M.J.; Roberts-Thomson, S.J.; Monteith, G.R. Localization of plasma membrane and secretory calcium pumps in the mammary gland (2008), Biochem. Biophys. Res. Commun., 369, 977-981.
Organisms: Mus musculus
Substrates and products: ATP + H2O + Ca2+/cis -> ADP + phosphate + Ca2+/trans
Metals and ions: Ca2+ (dependent on)
Localisation: plasma membrane
Source tissue: mammary gland (SPCA2 is expressed predominately in luminal epithelial cells of the mouse mammary gland during lactation with noexpression in cells outside the acini, SPCA1 is found in all cell types of the tissue section including myoepithelial and stromal cells, PMCA2 expression appears confined to the alveolus, whereas non-acinar cells do not express PMCA2, PMCA1 is ubiquitously expressed in the mammary gland sections with expression outside the acini)

Afara, M.R.; Trieber, C.A.; Ceholski, D.K.; Young, H.S. Peptide inhibitors use two related mechanisms to alter the apparent calcium affinity of the sarcoplasmic reticulum calcium pump (2008), Biochemistry, 47, 9522-9530.
Organisms: Oryctolagus cuniculus
Substrates and products: ATP + H2O + Ca2+/cis -> ADP + phosphate + Ca2+/trans
Metals and ions: Ca2+ (dependent on)
Inhibitors (-): phospholamban
Localisation: sarcoplasmic reticulum
Source tissue: skeletal muscle
Variants: N34A (loss-of-function mutation)
Purification: purified on a sucrose step-gradient

Cura, C.I.; Corradi, G.R.; Rinaldi, D.E.; Adamo, H.P. High sensibility to reactivation by acidic lipids of the recombinant human plasma membrane Ca2+-ATPase isoform 4xb purified from Saccharomyces cerevisiae (2008), Biochim. Biophys. Acta, 1778, 2757-2764.
Organisms: Homo sapiens
Substrates and products: ATP + H2O + Ca2+/cis -> ADP + phosphate + Ca2+/trans
Metals and ions: Ca2+ (hydrolyzes ATP in a Ca2+ dependent manner)
Activators (+): native and recombinant enzymes achieve maximal activity when supplemented with acidic phospholipids
Inhibitors (-): the function of recombinant PMCA is highly sensitive to delipidation; phosphatidylcholine (native PMCA from erythrocytes in mixed micelles of phosphatidylcholine-detergent has 30% of its maximal activity, while the recombinant PMCA enzyme is nearly inactive, increasing the phosphatidylcholine content of the micelles does not increase the activity of recombinant PMCA but the activity in the presence of phosphatidylcholine improves by partially removing the detergent)
Localisation: microsome; plasma membrane
Source tissue: erythrocyte
Cloning: expressed in Saccharomyces cerevisiae strain DBY 2062
Purification: calmodulin-affinity chromatography

Deye, J.; Elam, C.; Lape, M.; Ratliff, R.; Evans, K.; Paula, S. Structure-based virtual screening for novel inhibitors of the sarco/endoplasmic reticulum calcium ATPase and their experimental evaluation (2009), Bioorg. Med. Chem., 17, 1353-1360.
Organisms: Oryctolagus cuniculus
Substrates and products: ATP + H2O + Ca2+/cis -> ADP + phosphate + Ca2+/trans
Metals and ions: Ca2+ (dependent on)
Inhibitors (-): 1,1'-methanediyldinaphthalen-2-ol; 1-(naphthalen-1-ylmethyl)naphthalen-2-ol; 2,2',2''-methanetriyltris(4-tert-butylphenol); 2,2'-methanediylbis(4-tert-butylphenol); 2,4-di-tert-butyl-6-(1-phenylethyl)phenol; 2,4-di-tert-butyl-6-[1-(4-methoxyphenyl)ethyl]phenol; 2,5-bis(2-methylpropyl)phenol; 2,5-bis(cyclopenta-2,4-dien-1-ylmethyl)benzene-1,4-diol; 2,6-di-tert-butyl-4-[1-(4-methoxyphenyl)ethyl]phenol; 2-(cyclopenta-2,4-dien-1-ylmethyl)benzene-1,4-diol; 2-cyclooctylbenzene-1,4-diol; 3-(1,1-diphenylethyl)cyclopentanol; 4,4'-butane-2,2-diylbis(2-methylphenol); 4,4'-butane-2,3-diyldiphenol; 4,4'-propane-2,2-diylbis(2,6-dimethylphenol); 4,5-dibenzylbenzene-1,2-diol; 4-(7-methyloctyl)phenol; 6-tert-butyl-2,3-dihydro-1H-inden-5-ol; biphenyl-2,5-diol
IC50: 0.00229 mM for biphenyl-2,5-diol (In 0.1 M KCl, 5 mM MgCl2, 0.5 mM EGTA, 0.004.5 mM calcimycin, 0.7 mM CaCl2, and 20 mM Trizma (pH 7.5)); 0.0094 mM for 2,5-bis(cyclopenta-2,4-dien-1-ylmethyl)benzene-1,4-diol (In 0.1 M KCl, 5 mM MgCl2, 0.5 mM EGTA, 0.004.5 mM calcimycin, 0.7 mM CaCl2, and 20 mM Trizma (pH 7.5)); 0.0115 mM for 2-cyclooctylbenzene-1,4-diol (In 0.1 M KCl, 5 mM MgCl2, 0.5 mM EGTA, 0.004.5 mM calcimycin, 0.7 mM CaCl2, and 20 mM Trizma (pH 7.5)); 0.0118 mM for 2,2'-methanediylbis(4-tert-butylphenol) (In 0.1 M KCl, 5 mM MgCl2, 0.5 mM EGTA, 0.004.5 mM calcimycin, 0.7 mM CaCl2, and 20 mM Trizma (pH 7.5)); 0.015 mM for 1,1'-methanediyldinaphthalen-2-ol (In 0.1 M KCl, 5 mM MgCl2, 0.5 mM EGTA, 0.004.5 mM calcimycin, 0.7 mM CaCl2, and 20 mM Trizma (pH 7.5)); 0.0172 mM for 4-(7-methyloctyl)phenol (In 0.1 M KCl, 5 mM MgCl2, 0.5 mM EGTA, 0.004.5 mM calcimycin, 0.7 mM CaCl2, and 20 mM Trizma (pH 7.5)); 0.0188 mM for 2,5-bis(2-methylpropyl)phenol (In 0.1 M KCl, 5 mM MgCl2, 0.5 mM EGTA, 0.004.5 mM calcimycin, 0.7 mM CaCl2, and 20 mM Trizma (pH 7.5)); 0.0195 mM for 4,4'-propane-2,2-diylbis(2,6-dimethylphenol) (In 0.1 M KCl, 5 mM MgCl2, 0.5 mM EGTA, 0.004.5 mM calcimycin, 0.7 mM CaCl2, and 20 mM Trizma (pH 7.5)); 0.0202 mM for 2-(cyclopenta-2,4-dien-1-ylmethyl)benzene-1,4-diol (In 0.1 M KCl, 5 mM MgCl2, 0.5 mM EGTA, 0.004.5 mM calcimycin, 0.7 mM CaCl2, and 20 mM Trizma (pH 7.5)); 0.0213 mM for 2,2',2''-methanetriyltris(4-tert-butylphenol) (In 0.1 M KCl, 5 mM MgCl2, 0.5 mM EGTA, 0.004.5 mM calcimycin, 0.7 mM CaCl2, and 20 mM Trizma (pH 7.5)); 0.0238 mM for 4,5-dibenzylbenzene-1,2-diol (In 0.1 M KCl, 5 mM MgCl2, 0.5 mM EGTA, 0.004.5 mM calcimycin, 0.7 mM CaCl2, and 20 mM Trizma (pH 7.5)); 0.0273 mM for 1-(naphthalen-1-ylmethyl)naphthalen-2-ol (In 0.1 M KCl, 5 mM MgCl2, 0.5 mM EGTA, 0.004.5 mM calcimycin, 0.7 mM CaCl2, and 20 mM Trizma (pH 7.5)); 0.0281 mM for 6-tert-butyl-2,3-dihydro-1H-inden-5-ol (In 0.1 M KCl, 5 mM MgCl2, 0.5 mM EGTA, 0.004.5 mM calcimycin, 0.7 mM CaCl2, and 20 mM Trizma (pH 7.5)); 0.0283 mM for 4,4'-butane-2,3-diyldiphenol (In 0.1 M KCl, 5 mM MgCl2, 0.5 mM EGTA, 0.004.5 mM calcimycin, 0.7 mM CaCl2, and 20 mM Trizma (pH 7.5)); 0.0338 mM for 2,4-di-tert-butyl-6-(1-phenylethyl)phenol (In 0.1 M KCl, 5 mM MgCl2, 0.5 mM EGTA, 0.004.5 mM calcimycin, 0.7 mM CaCl2, and 20 mM Trizma (pH 7.5)); 0.0353 mM for 2,4-di-tert-butyl-6-[1-(4-methoxyphenyl)ethyl]phenol (In 0.1 M KCl, 5 mM MgCl2, 0.5 mM EGTA, 0.004.5 mM calcimycin, 0.7 mM CaCl2, and 20 mM Trizma (pH 7.5)); 0.0393 mM for 4,4'-butane-2,2-diylbis(2-methylphenol) (In 0.1 M KCl, 5 mM MgCl2, 0.5 mM EGTA, 0.004.5 mM calcimycin, 0.7 mM CaCl2, and 20 mM Trizma (pH 7.5)); 0.0454 mM for 2,6-di-tert-butyl-4-[1-(4-methoxyphenyl)ethyl]phenol (In 0.1 M KCl, 5 mM MgCl2, 0.5 mM EGTA, 0.004.5 mM calcimycin, 0.7 mM CaCl2, and 20 mM Trizma (pH 7.5)); 0.0497 mM for 3-(1,1-diphenylethyl)cyclopentanol (In 0.1 M KCl, 5 mM MgCl2, 0.5 mM EGTA, 0.004.5 mM calcimycin, 0.7 mM CaCl2, and 20 mM Trizma (pH 7.5))
Localisation: microsome
Source tissue: skeletal muscle

Mackiewicz, U.; Maczewski, M.; Konior, A.; Tellez, J.O.; Nowis, D.; Dobrzynski, H.; Boyett, M.R.; Lewartowski, B. Sarcolemmal Ca2+-ATPase ability to transport Ca2+ gradually diminishes after myocardial infarction in the rat (2009), Cardiovasc. Res., 81, 546-554.
Organisms: Rattus norvegicus
Substrates and products: ATP + H2O + Ca2+/cis -> ADP + phosphate + Ca2+/trans
Metals and ions: Ca2+ (dependent on)
Inhibitors (-): carboxyeosin (blocker of PMCA); the Ca2+ transporting function of SERCA2a is decreased by about 18% 1 week, 1 month, and 3 months after myocardial infarction, while PMCA1, 2, and 4 mRNAs are unchanged in the ventricular muscle 3 months after myocardial infarction
Localisation: plasmalemma; sarcolemma; sarcoplasmic reticulum
Source tissue: myocyte

Zylinska, L.; Kowalska, I.; Ferenc, B. Calmodulin effects on steroids-regulated plasma membrane calcium pump activity (2009), Cell Biochem. Funct., 27, 111-117.
Organisms: Homo sapiens, Rattus norvegicus
Substrates and products: ATP + H2O + Ca2+/cis -> ADP + phosphate + Ca2+/trans [Homo sapiens, Rattus norvegicus]
Metals and ions: Ca2+ (dependent on) [Homo sapiens, Rattus norvegicus]
Activators (+): Calmodulin (enhances the Ca2+ transport) [Homo sapiens, Rattus norvegicus]
Localisation: plasma membrane [Homo sapiens, Rattus norvegicus]; synaptosome (cortical synaptosome) [Rattus norvegicus]
Source tissue: erythrocyte [Homo sapiens]; PMCA1 and PMCA4 isoforms are distributed ubiquitously, PMCA2 and 3 are found mainly in excitable cell types [Rattus norvegicus]; PC-12 cell [Rattus norvegicus]

Dally, S.; Monceau, V.; Corvazier, E.; Bredoux, R.; Raies, A.; Bobe, R.; del Monte, F.; Enouf, J. Compartmentalized expression of three novel sarco/endoplasmic reticulum Ca2+ ATPase 3 isoforms including the switch to ER stress, SERCA3f, in non-failing and failing human heart (2009), Cell Calcium, 45, 144-154.
Organisms: Homo sapiens
Substrates and products: ATP + H2O + Ca2+/cis -> ADP + phosphate + Ca2+/trans
Metals and ions: Ca2+ (dependent on)
Activators (+): isoform SERCA3f mRNA is up-regulated in failing hearts
Localisation: uniform distribution of SERCA3a; nucleus (isoform SERCA3d is observed around the nucleus); plasma membrane (isoform SERCA3f is observed in close vicinity of plasma membrane)
Source tissue: cardiomyocyte; heart; HEK-293 cell
Molecular weight: 109200 Da (isoform SERCA3a, SDS-PAGE); 112600 Da (isoform SERCA3f, SDS-PAGE); 114100 Da (isoform SERCA3d, SDS-PAGE)
Application: medicine (isoform SERCA3f may account for the mechanism of endoplasmic reticulum stress in vivo in heart failure)

Bookchin, R.M.; Etzion, Z.; Lew, V.L.; Tiffert, T. Preserved function of the plasma membrane calcium pump of red blood cells from diabetic subjects with high levels of glycated haemoglobin (2009), Cell Calcium, 45, 260-263.
Organisms: Homo sapiens
Natural substrates and products: the activity of the plasma membrane Ca2+-pump decreases steeply throughout the 120 days lifespan of normal human red blood cells, the Ca2+ pump is a major regulator of Ca2+ homeostasis in all cells
Substrates and products: ATP + H2O + Ca2+/cis -> ADP + phosphate + Ca2+/trans
Metals and ions: Ca2+ (dependent on)
Inhibitors (-): glycation of a lysine residue near the catalytic site of the pump ATPase has a powerful inhibitory effect, in intact cells the Ca2+ pump is protected from glycation-induced inactivation
Localisation: plasma membrane
Source tissue: erythrocyte

Arruda, A.P.; Ketzer, L.A.; Nigro, M.; Galina, A.; Carvalho, D.P.; de Meis, L. Cold tolerance in hypothyroid rabbits: role of skeletal muscle mitochondria and sarcoplasmic reticulum Ca2+ ATPase isoform 1 heat production (2008), Endocrinology, 149, 6262-6271.
Organisms: Oryctolagus cuniculus
Substrates and products: ATP + H2O + Ca2+/cis -> ADP + phosphate + Ca2+/trans
Metals and ions: Ca2+ (dependent on)
Activators (+): cold acclimation induces an increase in the expression and activity of SERCA1, cold tolerance is probably related to increased muscle oxidative metabolism and heat production by SERCA1
Localisation: sarcoplasmic reticulum
Source tissue: skeletal muscle

Kjelstrup, S.; de Meis, L.; Bedeaux, D.; Simon, J.M. Is the Ca2+-ATPase from sarcoplasmic reticulum also a heat pump? (2008), Eur. Biophys. J., 38, 59-67.
Organisms: Oryctolagus cuniculus
Natural substrates and products: SERCA 2 type Ca2+-ATPases dominate in red muscle and blood platelets where this heat flux is not so central; the SERCA 1 Ca2+-ATPase in white muscle is able to work as ion pumps, but clearly also as heat pumps because of their large ATPase activity. This may explain why SERCA 1 type Ca2+-ATPases dominate in tissues where thermal regulation is important.
Substrates and products: ATP + H2O + Ca2+/cis -> ADP + phosphate + Ca2+/trans
Metals and ions: Ca2+ (dependent on, there are two binding sites for Ca2+)
Localisation: endoplasmic reticulum; sarcoplasmic reticulum
Source tissue: blood platelet (isoform SERCA 2); blood platelet (isoform SERCA 3); fast twitch muscle fiber (isoform SERCA 1); slow twitch muscle fiber (isoform SERCA 2)

Berrocal, M.; Marcos, D.; Sepulveda, M.R.; Perez, M.; Avila, J.; Mata, A.M. Altered Ca2+ dependence of synaptosomal plasma membrane Ca2+-ATPase in human brain affected by Alzheimers disease (2009), FASEB J., 23, 1826-1834.
Organisms: Homo sapiens, Sus scrofa
Substrates and products: ATP + H2O + Ca2+/cis -> ADP + phosphate + Ca2+/trans [Homo sapiens, Sus scrofa]
Metals and ions: Ca2+ (dependent on) [Homo sapiens, Sus scrofa]
Activators (+): Calmodulin [Homo sapiens]
Inhibitors (-): amyloid beta-peptide (the addition of amyloid beta-peptide to normal brain decreases the PMCA activity resulting in the same Ca2+ dependency as that seen in Alzheimer's disease brain, whereas the addition of amyloid beta-peptide to Alzheimer's disease brain has no effect on PMCA activity, in the absence of cholesterol, the level of inhibition of cerebrum PMCA is 60%, but levels of inhibition decreases with increasing concentrations of cholesterol) [Homo sapiens]; amyloid beta-peptide 1-40 [Sus scrofa]; amyloid beta-peptide 25-35 (a maximum inhibition of 75% is observed with 0.0025 mM amyloid beta-peptide 25-35 for PMCA reconstituted in phosphatidylcholine.) [Homo sapiens]; amyloid beta-peptide 25-35 (the activity of overexpressed PMCA4 in a microsomal fraction of the HEK-293 cells is inhibited by amyloid beta-peptide 25-35, a slight inhibition of the activity of PMCA3 is observed) [Sus scrofa]; no inhibition of isoforms PMCA4 and PMCA2 is observed with the amyloid beta-peptide 25-35. The addition of 0.0025 mM amyloid beta-peptide 25-35 to Alzheimer's disease brain has no effect on PMCA activity. No effect of amyloid beta-peptides is seen on SERCA or SPCA activity in either control or Alzheimer's disease brains [Homo sapiens]; no inhibition of isoforms PMCA4 and PMCA2 is observed with the amyloid beta-peptide 25-35, 0.0025 mM amyloid beta-peptide 25-35 has no effect on the activity of PMCA purified from cerebellum [Sus scrofa]; thapsigargin (inhibits SERCA activity) [Homo sapiens]
IC50: 0.0025 mM for amyloid beta-peptide 25-35 [Sus scrofa]
Localisation: plasma membrane [Homo sapiens, Sus scrofa]; synaptosome [Homo sapiens]
Source tissue: brain [Homo sapiens]; cerebellum (isoform PMCA 2 is more abundant in the cerebellum than in the cerebrum) [Sus scrofa]; telencephalon (isoform PMCA 4 is more abundant in the cerebrum than in the cerebellum) [Sus scrofa]
Cloning: expressed in HEK-293 cells [Homo sapiens, Sus scrofa]

Lauer Junior, C.M.; Bonatto, D.; Mielniczki-Pereira, A.A.; Schuch, A.Z.; Dias, J.F.; Yoneama, M.L.; Pegas Henriques, J.A. The Pmr1 protein, the major yeast Ca2+-ATPase in the Golgi, regulates intracellular levels of the cadmium ion (2008), FEMS Microbiol. Lett., 285, 79-88.
Organisms: Saccharomyces cerevisiae
Metals and ions: Ca2+ (dependent on)
Activators (+): Calcineurin (Pmr1p is positively controlled by the calmodulin and calcineurin complex in the presence of an elevated Ca2+ level); Calmodulin (Pmr1p is positively controlled by the calmodulin and calcineurin complex in the presence of an elevated Ca2+ level)
Localisation: Golgi apparatus
Variants: the yeast strain K610, which has the pmr1DELTA mutation, has the highest sensitivity to CdCl2 at a final concentration of 0.02 mM
Cloning: expressed in Escherichia coli XL1-Blue cells

Aureliano, M.; Henao, F.; Tiago, T.; Duarte, R.O.; Moura, J.J.; Baruah, B.; Crans, D.C. Sarcoplasmic reticulum calcium ATPase is inhibited by organic vanadium coordination compounds: pyridine-2,6-dicarboxylatodioxovanadium(V), BMOV, and an amavadine analogue (2008), Inorg. Chem., 47, 5677-5684.
Organisms: Oryctolagus cuniculus
Substrates and products: ATP + H2O + Ca2+/cis -> ADP + phosphate + Ca2+/trans
Metals and ions: Ca2+ (dependent on)
Inhibitors (-): bis(maltolato)oxovanadium(IV); bis(N-hydroxylamidoiminodiacetato)vanadium(IV); pyridine-2,6-dicarboxylatodioxovanadium; vanadate
IC50: 0.025 mM for pyridine-2,6-dicarboxylatodioxovanadium (in 25 mM HEPES (pH 7.0), 100 mM KCl, 5 mM MgCl2, 0.05 mM CaCl2, at 25°C); 0.04 mM for bis(maltolato)oxovanadium(IV) (in 25 mM HEPES (pH 7.0), 100 mM KCl, 5 mM MgCl2, 0.05 mM CaCl2, at 25°C); 0.08 mM for vanadate (in 25 mM HEPES (pH 7.0), 100 mM KCl, 5 mM MgCl2, 0.05 mM CaCl2, at 25°C); 0.325 mM for bis(N-hydroxylamidoiminodiacetato)vanadium(IV) (in 25 mM HEPES (pH 7.0), 100 mM KCl, 5 mM MgCl2, 0.05 mM CaCl2, at 25°C)
Localisation: sarcoplasmic reticulum
Source tissue: skeletal muscle

Clausen, J.D.; McIntosh, D.B.; Woolley, D.G.; Andersen, J.P. Critical interaction of actuator domain residues arginine 174, isoleucine 188, and lysine 205 with modulatory nucleotide in sarcoplasmic reticulum Ca2+-ATPase (2008), J. Biol. Chem., 283, 35703-35714.
Organisms: Oryctolagus cuniculus
Substrates and products: ATP + H2O + Ca2+/cis -> ADP + phosphate + Ca2+/trans
Metals and ions: Ca2+ (dependent on)
Localisation: sarcoplasmic reticulum
Source tissue: skeletal muscle
Variants: I188A (displays about 30% reduced ATP turnover rate relative to wild type, whereas the ATP turnover rate is reduced by about 80%); I188F (the molecular rate of Ca2+-activated ATP hydrolysis at 37°C with 5 mM MgATP is slightly lower (by less than 15%) than that of wild type enzyme, the mutant displays reduced MgATP affinity); K204A (the mutant displays around 40% Ca2+ transport, compared with its about 70% rate of ATP turnover relative to the wild type enzyme); K205A (the molecular rate of Ca2+-activated ATP hydrolysis at 37°C with 5 mM MgATP slightly lower than that of wild type enzyme); K205E (the molecular rate of Ca2+-activated ATP hydrolysis at 37°C with 5 mM MgATP is slightly lower (by less than 15%) than that of wild type enzyme, the mutant displays reduced MgATP affinity); R174A (the molecular rate of Ca2+-activated ATP hydrolysis at 37°C with 5 mM MgATP is similar to, or slightly lower than (by less than 15%) that of wild type enzyme, the mutant displays wild type-like MgATP affinity); R174E (the mutant displays wild type-like MgATP affinity)
Cloning: mutants are expressed in COS-1 cells

Holdensen, A.N.; Andersen, J.P. The length of the A-M3 linker is a crucial determinant of the rate of the Ca2+ transport cycle of sarcoplasmic reticulum Ca2+-ATPase (2009), J. Biol. Chem., 284, 12258-12265.
Organisms: Oryctolagus cuniculus
Substrates and products: ATP + H2O + Ca2+/cis -> ADP + phosphate + Ca2+/trans
Metals and ions: Ca2+ (dependent on)
Localisation: membrane
Source tissue: skeletal muscle
Variants: E243G/Q244G (the mutant shows wild type-like Ca2+-ATPase activity); K234A (the mutant shows reduced relative Ca2+ ATPase activiy compared to the wild type enzyme); K234G (the mutant shows reduced relative Ca2+ ATPase activiy compared to the wild type enzyme); the deletion of either Glu243 or Gln244 results in a decrease in the relative Ca2+-ATPase activity, 1G and 3G inserts at site 2 have severe consequences consistent with the lack of measurable Ca2+ transport
Cloning: mutants are expressed in COS-1 cells

Mangialavori, I.; Giraldo, A.M.; Buslje, C.M.; Gomes, M.F.; Caride, A.J.; Rossi, J.P. A new conformation in sarcoplasmic reticulum calcium pump and plasma membrane Ca2+ pumps revealed by a photoactivatable phospholipidic probe (2009), J. Biol. Chem., 284, 4823-4828.
Organisms: Homo sapiens, Oryctolagus cuniculus
Substrates and products: ATP + H2O + Ca2+/cis -> ADP + phosphate + Ca2+/trans [Homo sapiens, Oryctolagus cuniculus]
Metals and ions: Ca2+ (SERCA is dependent on Ca2+) [Oryctolagus cuniculus]; Calmodulin (PMCA is dependent on Ca2+-calmodulin) [Homo sapiens]
Inhibitors (-): peptide C28 (peptide C28 is a peptide that prevents activation of PMCA by calmodulin) [Homo sapiens]
Localisation: plasma membrane [Homo sapiens]; sarcoplasmic reticulum [Oryctolagus cuniculus]
Source tissue: erythrocyte [Homo sapiens]; skeletal muscle [Oryctolagus cuniculus]
Purification: Sepharose-calmodulin column chromatography [Homo sapiens]

Wu, X.; Chang, B.; Blair, N.S.; Sargent, M.; York, A.J.; Robbins, J.; Shull, G.E.; Molkentin, J.D. Plasma membrane Ca2+-ATPase isoform 4 antagonizes cardiac hypertrophy in association with calcineurin inhibition in rodents (2009), J. Clin. Invest., 119, 976-985.
Organisms: Mus musculus
Metals and ions: Ca2+ (PMCA extrudes Ca2+ but has little effect on excitation-contraction coupling, Pmca4b likely reduces the local Ca2+ signals involved in reactive cardiomyocyte hypertrophy via calcineurin regulation)
Localisation: plasma membrane
Source tissue: cardiomyocyte
Application: medicine (PMCA4b overexpression significantly reduces cardiac hypertrophy following pressure overload)

Duman, J.G.; Chen, L.; Hille, B. Calcium transport mechanisms of PC12 cells (2008), J. Gen. Physiol., 131, 307-323.
Organisms: Rattus norvegicus
Substrates and products: ATP + H2O + Ca2+/cis -> ADP + phosphate + Ca2+/trans
Metals and ions: Ca2+ (dependent on)
Inhibitors (-): PMCA is inhibited by acutely lowering extracellular proton concentration (pH raised to 9.0); thapsigargin (SERCA is inhibited by 0.001 mM thapsigargin)
KM: 0.00071 mM for Ca2+/cis (PMCA from undifferentiated PC-12 cells); 0.00097 mM for Ca2+/cis (PMCA from differentiated PC-12 cells); 0.0013 mM for Ca2+/cis (SERCA from undifferentiated or differentiated PC-12 cells)
Source tissue: PC-12 cell
pH stability: 9 (PMCA is inhibited at pH 9.0)

Thomas, R.C. The plasma membrane calcium ATPase (PMCA) of neurones is electroneutral and exchanges 2 H+ for each Ca2+ or Ba2+ ion extruded (2009), J. Physiol., 587, 315-327.
Organisms: Cornu aspersum
Substrates and products: ATP + H2O + Ca2+/cis -> ADP + phosphate + Ca2+/trans
Metals and ions: Ba2+ (PMCA of neurons is electroneutral and exchanges 2 H+ for each Ca2+ or Ba2+ ion extruded); Ca2+ (PMCA of neurons is electroneutral and exchanges 2 H+ for each Ca2+ or Ba2+ ion extruded)
Inhibitors (-): PMCA is insensitive to increases in membrane potential
Localisation: plasma membrane
Source tissue: neuron; subesophageal ganglion

Sepulveda, M.R.; Marcos, D.; Berrocal, M.; Raeymaekers, L.; Mata, A.M.; Wuytack, F. Activity and localization of the secretory pathway Ca2+-ATPase isoform 1 (SPCA1) in different areas of the mouse brain during postnatal development (2008), Mol. Cell. Neurosci., 38, 461-473.
Organisms: Mus musculus
Metals and ions: Ca2+ (SPCA1 mediates the accumulation of Ca2+ with high affinity into Golgi reservoirs); Mn2+ (SPCA1 mediates the accumulation Mn2+ with high affinity into Golgi reservoirs)
Localisation: Golgi apparatus
Source tissue: brain cortex; cerebellum; hippocampus; neuron (SPCA1 localizes in the initial part of primary dendritic trunk in main cortical, hippocampal and cerebellar neurons from the earliest postnatal stages)
Molecular weight: 100000 Da (SDS-PAGE)

Enzyme: EC 7.2.2.10: P-type Ca2+ transporter.
Di Leva 2008, Protein: ATP2B1 (P20020), ATP2B2 (Q01814), ATP2B3 (Q16720) [Homo sapiens]; Atp2b2 (Q9R0K7) (isoform PMCA2) [Mus musculus]
Di Leva 2008, Names used: Ca2+ ATPase [Homo sapiens, Mus musculus]; plasma membrane calcium ATPase [Homo sapiens, Mus musculus]; PMCA pump [Homo sapiens, Mus musculus]; PMCA1 (isoform) [Mus musculus, Homo sapiens]; PMCA2 (isoform) [Mus musculus, Homo sapiens]; PMCA3 (isoform) [Mus musculus, Homo sapiens]; PMCA4 (isoform) [Homo sapiens]
Zafar 2008, Names used: Ca2+ ATPase of sarcoplasmic reticulum; Ca2+ transport ATPase of sarco-endoplasmic reticulum; SERCA
Coca 2008, Names used: Ca2+-ATPase
Johnson 2009, Protein: LCA1 (Q42883)
Johnson 2009, Names used: LCA1 (ER-type Ca2+-ATPase)
Faddy 2008, Names used: plasma membrane calcium ATPase; PMCA1 (isoform); PMCA2 (isoform); secretory pathway Ca2+-ATPase; SPCA1 (isoform); SPCA2 (isoform)
Afara 2008, Protein: ATP2A1 (P04191)
Afara 2008, Names used: sarco(endo)plasmic reticulum calcium ATPase; sarcoplasmic reticulum calcium ATPase; sarcoplasmic reticulum calcium pump; SERCA
Cura 2008, Names used: plasma membrane Ca2+ pump 4xb (isoform); plasma membrane Ca2+-ATPase 4xb (isoform); PMCA
Deye 2009, Protein: ATP2A1 (P04191)
Deye 2009, Names used: sarco/endoplasmic reticulum calcium ATPase; SERCA
Mackiewicz 2009, Names used: plasmalemmal Ca2+-ATPase; PMCA1 (isoform); PMCA2 (isoform); PMCA4 (isoform); sarcolemmal Ca2+-ATPase; sarcoplasmic reticulum Ca2+-ATPase; SERCA; SERCA2a (isoform)
Zylinska 2009, Names used: ATP-consuming plasma membrane calcium pump [Homo sapiens, Rattus norvegicus]; plasma membrane calcium pump [Homo sapiens, Rattus norvegicus]; PMCA [Homo sapiens, Rattus norvegicus]
Dally 2009, Names used: sarco/endoplasmic reticulum Ca2+ ATPase 3; SERCA3a (isoform); SERCA3b (isoform); SERCA3c (isoform); SERCA3d (isoform); SERCA3f (isoform)
Bookchin 2009, Names used: plasma membrane Ca2+-pump
Arruda 2008, Protein: ATP2A1 (P04191)
Arruda 2008, Names used: sarcoplasmic reticulum Ca2+ ATPase 1; SERCA1 (isoform)
Kjelstrup 2008, Protein: ATP2A1 (P04191), ATP2A2 (P20647)
Kjelstrup 2008, Names used: Ca2+-ATPase; SERCA 1 (isoform); SERCA 2 (isoform); SERCA 3 (isoform)
Berrocal 2009, Protein: ATP2B1 (P23220) [Sus scrofa]
Berrocal 2009, Names used: plasma membrane Ca2+-ATPase [Homo sapiens, Sus scrofa]; PMCA [Homo sapiens, Sus scrofa]; SERCA [Homo sapiens]; SPCA [Homo sapiens]
Lauer Junior 2008, Names used: Ca2+-ATPase; Pmr1p
Aureliano 2008, Names used: sarcoplasmic reticulum calcium ATPase; SR Ca2+-ATPase
Clausen 2008, Names used: sarcoplasmic reticulum Ca2+-ATPase; SERCA1a (isoform)
Holdensen 2009, Names used: sarco(endo)plasmic reticulum Ca2+-ATPase; sarcoplasmic reticulum Ca2+-ATPase; SERCA1a (isoform)
Mangialavori 2009, Protein: ATP2A2 (P20647) [Oryctolagus cuniculus]
Mangialavori 2009, Names used: plasma membrane Ca2+ [Homo sapiens]; PMCA [Homo sapiens]; sarcoplasmic reticulum calcium pump [Oryctolagus cuniculus]; SERCA [Oryctolagus cuniculus]
Wu 2009, Names used: plasma membrane Ca2+-ATPase; PMCA4b (isoform)
Duman 2008, Names used: plasma membrane Ca2+ ATPase; PMCA; sarco-endoplasmic reticulum Ca2+ ATPase; SERCA
Thomas 2009, Names used: plasma membrane calcium ATPase; PMCA
Sepulveda 2008, Names used: secretory pathway Ca2+-ATPase 1; SPCA1 (isoform)